MNXR169495: reaction in the MetaNetX namespace

Reaction: L-cysteinyl-[PqsC protein] + octanoyl-CoA = S-octanoyl-L-cysteinyl-[PqsC protein] + CoA
Not balanced or not checked.
Compounds:
- L-cysteinyl-[PqsC protein] (MNXM1090491; rheaG:12661)
- octanoyl-CoA (MNXM1093479; chebi:57386), C29H46N7O17P3S, charge -4, SMILES CCCCCCCC(=O)SCCNC(=O)CCNC(=O)[C@H](O)C(C)(C)COP(=O)([O-])OP(=O)([O-])OC[C@H]1O[C@@H](N2C=NC3=C2N=CN=C3N)[C@H](O)[C@@H]1OP(=O)([O-])[O-]
- S-octanoyl-L-cysteinyl-[PqsC protein] (MNXM1090492; rheaG:12662)
- CoA (MNXM727276; chebi:57287), C21H32N7O16P3S, charge -4, SMILES CC(C)(COP(=O)([O-])OP(=O)([O-])OC[C@H]1O[C@@H](N2C=NC3=C2N=CN=C3N)[C@H](O)[C@@H]1OP(=O)([O-])[O-])[C@@H](O)C(=O)NCCC(=O)NCCS

The same reaction in each source database:
- Rhea 50400: L-cysteinyl-[PqsC protein] + octanoyl-CoA = S-octanoyl-L-cysteinyl-[PqsC protein] + CoA
